Valsartan
Mus musculus, Comparative Toxicogenomics Database, MeSH D000068756

Valsartan results in decreased activity of protein:
- Cat, Mmp2, Mmp9 (PMID 35235860)

Valsartan results in decreased expression of mRNA:
- Ccl2, Col1a1, Vegfa (PMID 35235860)

Valsartan results in decreased secretion of protein:
- Il6 (PMID 35235860)

Valsartan results in increased activity of protein:
- Lpl (PMID 18640387)

Interactions in context:
- Valsartan inhibits the reaction [Glucose results in decreased expression of ACE2 protein] (PMID 29266779)
- [Valsartan co-treated with AGT protein] results in increased activity of LPL protein (PMID 18640387)
- Valsartan inhibits the reaction [AGT protein results in increased activity of ALOX15 protein] (PMID 9261183)
- Valsartan inhibits the reaction [AGT protein results in increased expression of CXCL10 mRNA] (PMID 18716376)
- Valsartan inhibits the reaction [AGT protein results in increased expression of CXCL10 protein] (PMID 18716376)
- Valsartan inhibits the reaction [AGT protein results in increased phosphorylation of MAPK1 protein] (PMID 19041135)
- Valsartan inhibits the reaction [AGT protein results in increased phosphorylation of MAPK3 protein] (PMID 19041135)
- Valsartan inhibits the reaction [AGT protein results in increased phosphorylation of OSR1 protein] (PMID 20175999)
- Valsartan inhibits the reaction [AGT protein results in increased phosphorylation of SLC12A3 protein] (PMID 20175999)
- Valsartan inhibits the reaction [Streptozocin results in decreased abundance of AGT protein modified form] (PMID 29266779)
- Valsartan promotes the reaction [AGT protein results in increased expression of UBE2V2 mRNA] (PMID 16769992)
- Valsartan promotes the reaction [AGT protein results in increased expression of UBE2V2 protein] (PMID 16769992)
- Valsartan promotes the reaction [Streptozocin results in increased expression of AGT protein] (PMID 29266779)
- Valsartan promotes the reaction [Streptozocin results in increased expression of AGTR1 protein] (PMID 29266779)
- AGTR2 affects the susceptibility to Valsartan (PMID 12215461)
- Valsartan inhibits the reaction [Streptozocin results in increased expression of AGTR2 protein] (PMID 29266779)
- Valsartan inhibits the reaction [Isoproterenol results in increased phosphorylation of AKT1 protein] (PMID 31009642)
- Valsartan inhibits the reaction [Glucose results in increased expression of BAX protein] (PMID 29266779)
- Valsartan inhibits the reaction [Streptozocin results in increased expression of BAX protein] (PMID 29266779)
- Valsartan inhibits the reaction [Streptozocin results in decreased expression of BCL2 protein] (PMID 29266779)
- Fluorouracil promotes the reaction [Valsartan results in decreased activity of CAT protein] (PMID 35235860)
- Valsartan promotes the reaction [Fluorouracil results in decreased activity of CAT protein] (PMID 35235860)
- Fluorouracil promotes the reaction [Valsartan results in decreased expression of CCL2 mRNA] (PMID 35235860)
- Valsartan inhibits the reaction [Oxygen deficiency results in increased expression of CCL2 mRNA] (PMID 18436887)
- Valsartan inhibits the reaction [Streptozocin results in increased expression of CCL2 protein] (PMID 29266779)
- Valsartan promotes the reaction [Fluorouracil results in decreased expression of CCL2 mRNA] (PMID 35235860)
- Fluorouracil promotes the reaction [Valsartan results in decreased expression of COL1A1 mRNA] (PMID 35235860)
- Valsartan inhibits the reaction [Isoproterenol results in increased expression of COL1A1 mRNA] (PMID 31009642)
- Valsartan inhibits the reaction [Isoproterenol results in increased expression of COL1A1 protein] (PMID 31009642)
- Valsartan promotes the reaction [Fluorouracil results in decreased expression of COL1A1 mRNA] (PMID 35235860)
- Valsartan inhibits the reaction [Glucose results in increased expression of COL3A1 protein] (PMID 29266779)
- Valsartan inhibits the reaction [Isoproterenol results in increased expression of COL3A1 mRNA] (PMID 31009642)
- Valsartan inhibits the reaction [Isoproterenol results in increased expression of COL3A1 protein] (PMID 31009642)
- Valsartan inhibits the reaction [Streptozocin results in increased expression of COL3A1 protein] (PMID 29266779)
- Valsartan inhibits the reaction [Streptozocin results in increased expression of COL4A4 mRNA] (PMID 33631230)
- Valsartan inhibits the reaction [Isoproterenol results in increased phosphorylation of GSK3B protein] (PMID 31009642)
- Valsartan inhibits the reaction [Isoproterenol results in increased phosphorylation of HDAC2 protein] (PMID 31009642)
- Valsartan inhibits the reaction [Streptozocin results in increased expression of ICAM1 mRNA] (PMID 17724226)
- Fluorouracil promotes the reaction [Valsartan results in decreased secretion of IL6 protein] (PMID 35235860)
- Valsartan inhibits the reaction [Streptozocin results in increased expression of IL6 protein] (PMID 29266779)
- Fluorouracil promotes the reaction [Valsartan results in decreased activity of MMP2 protein] (PMID 35235860)
- Valsartan inhibits the reaction [Glucose results in decreased expression of and results in decreased activity of MMP2 protein] (PMID 29266779)
- Valsartan inhibits the reaction [Streptozocin results in decreased expression of MMP2 protein] (PMID 29266779)
- Valsartan promotes the reaction [Fluorouracil results in decreased activity of MMP2 protein] (PMID 35235860)
- Fluorouracil promotes the reaction [Valsartan results in decreased activity of MMP9 protein] (PMID 35235860)
- Valsartan inhibits the reaction [Isoproterenol results in increased expression of MYH6 protein] (PMID 31009642)
- Valsartan inhibits the reaction [Isoproterenol results in increased expression of MYH7 mRNA] (PMID 31009642)
- Valsartan inhibits the reaction [Oxygen deficiency results in increased phosphorylation of NOS3 protein] (PMID 18436887)
- Valsartan inhibits the reaction [Isoproterenol results in increased expression of NPPA mRNA] (PMID 31009642)
- Valsartan inhibits the reaction [Isoproterenol results in increased expression of NPPA protein] (PMID 31009642)
- Valsartan inhibits the reaction [Isoproterenol results in increased expression of NPPB mRNA] (PMID 31009642)
- Valsartan inhibits the reaction [Isoproterenol results in increased expression of NPPB protein] (PMID 31009642)
- Valsartan inhibits the reaction [Streptozocin results in decreased expression of SYP protein] (PMID 18487452)
- Valsartan inhibits the reaction [Glucose results in increased expression of TGFB1 protein] (PMID 29266779)
- Valsartan inhibits the reaction [Streptozocin results in increased expression of TGFB1 mRNA] (PMID 33631230)
- Valsartan inhibits the reaction [Streptozocin results in increased expression of TGFB1 protein] (PMID 29266779)
- Valsartan inhibits the reaction [Oxygen deficiency results in increased expression of TNF mRNA] (PMID 18436887)
- Valsartan promotes the reaction [Oxygen deficiency results in increased expression of UBE2V2 mRNA] (PMID 16769992)
- Fluorouracil promotes the reaction [Valsartan results in decreased expression of VEGFA mRNA] (PMID 35235860)
- Valsartan inhibits the reaction [Streptozocin results in increased expression of VEGFA mRNA] (PMID 17724226)
- Valsartan promotes the reaction [Fluorouracil results in decreased expression of VEGFA mRNA] (PMID 35235860)

Effects on cell and tissue processes:
- Fluorouracil promotes the reaction [Valsartan results in decreased cellular metabolic process], in Colon, Cell Line, Tumor (PMID 35235860)
- Valsartan promotes the reaction [Fluorouracil results in decreased cellular metabolic process], in Colon, Cell Line, Tumor (PMID 35235860)
- Valsartan results in decreased cellular metabolic process, in Colon, Cell Line, Tumor (PMID 35235860)
- Valsartan inhibits the reaction [Streptozocin results in increased collagen fibril organization], in Kidney (PMID 33631230)
- Valsartan inhibits the reaction [Streptozocin results in increased collagen fibril organization], in Myocardium (PMID 29266779)
- Valsartan inhibits the reaction [[Streptozocin affects creatinine metabolic process] which results in increased abundance of Creatinine], in Serum (PMID 33631230)
- [Valsartan affects mitotic cell cycle process] which results in increased G0 to G1 transition, in Colon, Cell Line, Tumor (PMID 35235860)
- [Valsartan affects mitotic cell cycle process] which results in decreased G2/M transition of mitotic cell cycle, in Colon, Cell Line, Tumor (PMID 35235860)
- Fluorouracil promotes the reaction [[Valsartan affects lipid catabolic process] which results in increased abundance of Malondialdehyde], in Colon, Cell Line, Tumor (PMID 35235860)
- Valsartan affects lipid catabolic process, in Colon, Cell Line, Tumor (PMID 35235860)
- [Valsartan affects lipid catabolic process] which results in increased abundance of Malondialdehyde, in Colon, Cell Line, Tumor (PMID 35235860)
- Valsartan promotes the reaction [[Fluorouracil affects lipid catabolic process] which results in increased abundance of Malondialdehyde], in Colon, Cell Line, Tumor (PMID 35235860)
- Valsartan affects mitotic cell cycle process, in Colon, Cell Line, Tumor (PMID 35235860)
- Fluorouracil promotes the reaction [Valsartan results in increased necrotic cell death], in Colon, Cell Line, Tumor (PMID 35235860)
- Valsartan promotes the reaction [Fluorouracil results in increased necrotic cell death], in Colon, Cell Line, Tumor (PMID 35235860)
- Valsartan results in increased necrotic cell death, in Colon, Cell Line, Tumor (PMID 35235860)
- Fluorouracil promotes the reaction [[Valsartan affects reactive nitrogen species metabolic process] which results in increased abundance of Nitrites], in Colon, Cell Line, Tumor (PMID 35235860)
- Valsartan affects reactive nitrogen species metabolic process, in Colon, Cell Line, Tumor (PMID 35235860)
- [Valsartan affects reactive nitrogen species metabolic process] which results in increased abundance of Nitrites, in Colon, Cell Line, Tumor (PMID 35235860)
- Valsartan promotes the reaction [[Fluorouracil affects reactive nitrogen species metabolic process] which results in increased abundance of Nitrites], in Colon, Cell Line, Tumor (PMID 35235860)
- Fluorouracil promotes the reaction [[Valsartan affects reactive oxygen species metabolic process] which results in increased abundance of Reactive Oxygen Species], in Colon, Cell Line, Tumor (PMID 35235860)
- Valsartan affects reactive oxygen species metabolic process, in Colon, Cell Line, Tumor (PMID 35235860)
- [Valsartan affects reactive oxygen species metabolic process] which results in increased abundance of Reactive Oxygen Species, in Colon, Cell Line, Tumor (PMID 35235860)
- Valsartan promotes the reaction [[Fluorouracil affects reactive oxygen species metabolic process] which results in increased abundance of Reactive Oxygen Species], in Colon, Cell Line, Tumor (PMID 35235860)
- Fluorouracil promotes the reaction [Valsartan results in decreased superoxide dismutase activity], in Colon, Cell Line, Tumor (PMID 35235860)
- Valsartan promotes the reaction [Fluorouracil results in decreased superoxide dismutase activity], in Colon, Cell Line, Tumor (PMID 35235860)
- Valsartan results in decreased superoxide dismutase activity, in Colon, Cell Line, Tumor (PMID 35235860)
- Fluorouracil promotes the reaction [Valsartan results in decreased wound healing, spreading of cells], in Colon, Cell Line, Tumor (PMID 35235860)
- Valsartan promotes the reaction [Fluorouracil results in decreased wound healing, spreading of cells], in Colon, Cell Line, Tumor (PMID 35235860)
- Valsartan results in decreased wound healing, spreading of cells, in Colon, Cell Line, Tumor (PMID 35235860)
